Reaction: fluoride + alpha-L-iduronic acid = 5-Fluoro-alpha-L-idopyranosyluronic acid fluoride + H2O
Not balanced or not checked.

The same reaction in each source database:
- SABIO-RK: H2O + 5-Fluoro-alpha-L-idopyranosyluronic acid fluoride = F- + alpha-L-Iduronic acid

Names: L-iduronidase
EC numbers: 3.2.1.76 (L-iduronidase)
Source identifiers: SABIO-RK 8179
MetaNetX MNXR133743
